Organism: Pseudomonas aeruginosa PAO1
General function: Involved in UTP:glucose-1-phosphate uridylyltransferase activity
Specific function: May play a role in stationary phase survival

Reactions
Glucose 1-phosphate + Uridine triphosphate + Hydrogen ion => Pyrophosphate + UDP-Glucose
Alpha-D-glucose 1-phosphate + Uridine triphosphate + Hydrogen ion => Pyrophosphate + UDP-Glucose

Metabolites
Glucose 1-phosphate; Hydrogen ion; Pyrophosphate; UDP-Glucose; Uridine triphosphate; β-D-glucose 1-phosphate

Gene Ontology
Function: catalytic activity; nucleotidyltransferase activity; transferase activity; transferase activity, transferring phosphorus-containing groups; uridylyltransferase activity; UTP-monosaccharide-1-phosphate uridylyltransferase activity; UTP:glucose-1-phosphate uridylyltransferase activity
Process: alcohol metabolic process; biosynthetic process; glucose metabolic process; hexose metabolic process; metabolic process; monosaccharide metabolic process; small molecule metabolic process; UDP-glucose metabolic process

Protein: UTP--glucose-1-phosphate uridylyltransferase_ (galU, PA2023); also called Alpha-D-glucosyl-1-phosphate uridylyltransferase, UDP-glucose pyrophosphorylase, UDPGP, Uridine diphosphoglucose pyrophosphorylase